Curated chemical-gene interactions, Comparative Toxicogenomics Database
Organism: Homo sapiens

The compound results in increased activity of protein:
- ESR1, ESR2 (PMID 15064155)
- NR1I3 (PMID 28927721)

The compound metabolite results in decreased activity of protein:
- ACHE (PMID 33844597)

The compound results in decreased activity of protein:
- ACHE (PMID 33844597)

The compound metabolite affects the activity of protein:
- TP53 (PMID 35435491)

Interactions in context:
- Dihydrotestosterone inhibits the reaction [the compound results in increased activity of AR protein] (PMID 15064155)
- the compound binds to and results in increased activity of NR1I2 protein (PMID 21115097)

Compound: Leptophos (MeSH D010773)
